MNXR129857: fumarate reductase (NADH)

Reaction: FMNH2 (MNXM1107623) + 2 H(+) (MNXM1) + fumarate (MNXM737340) = FMN (MNXM1364147) + succinate (MNXM25)
Mass and charge balanced.
Compounds:
- FMNH2 (MNXM1107623; chebi:57618), C17H21N4O9P, charge -2, SMILES CC1=C(C)C=C2C(=C1)NC1=C(NC(=O)NC1=O)N2C[C@H](O)[C@H](O)[C@H](O)COP(=O)([O-])[O-]
- H(+) (MNXM1; mnx:PROTON), H, charge 1, SMILES [H+]
- fumarate (MNXM737340; chebi:29806), C4H2O4, charge -2, SMILES O=C([O-])/C=C/C(=O)[O-]
- FMN (MNXM1364147; chebi:17621), C17H21N4O9P, charge 0, SMILES CC1=C(C)C=C2C(=C1)N=C1C(=O)NC(=O)N=C1N2C[C@H](O)[C@H](O)[C@H](O)COP(=O)(O)O
- succinate (MNXM25; chebi:30031), C4H4O4, charge -2, SMILES O=C([O-])CCC(=O)[O-]
EC numbers: 1.3.1.6 (fumarate reductase (NADH))

The same reaction in each source database:
- SABIO-RK 10591: Fumarate + Reduced FMN = Riboflavin-5-phosphate + Succinate
